Crem (MGI:MGI:88495)
Organism: Mus musculus
Type: Gene Ontology causal activity model

Annotated activities:
- Crem has DNA binding [direct assay: PMID 11354513]
- Crem acts causally upstream of or within spermatogenesis [author statement supported by traceable reference: PMID 12062093]
- Crem acts causally upstream of or within positive regulation of transcription by RNA polymerase II [genetic interaction: PMID 20488182]
- Crem acts causally upstream of or within glycosphingolipid metabolic process (occurs in testis) [mutant phenotype: PMID 18308723]
Other statements:
- Crem (located in nucleus) [direct assay: PMID 14585816]
- Crem (part of transcription regulator complex) [direct assay: PMID 11354513]